Organism: Azorhizobium caulinodans (strain ATCC 43989 / DSM 5975 / JCM 20966 / LMG 6465 / NBRC 14845 / NCIMB 13405 / ORS 571)

Member: Cobyric acid synthase, gene cobQ (AZC_2258), UniProt A8I5C0
  Function: Catalyzes amidations at positions B, D, E, and G on adenosylcobyrinic A,C-diamide. NH(2) groups are provided by glutamine, and one molecule of ATP is hydrogenolyzed for each amidation.
  Evidence for the pathway: by sequence model

Sub-pathway: adenosylcobalamin from cob(II)yrinate a,c-diamide
Step 7 of 7: Adenosylcobinamide-GDP ribazoletransferase, gene cobS (AZC_2896), UniProt A8ID91, EC 2.7.8.26
  alpha-ribazole + adenosylcob(III)inamide-GDP = adenosylcob(III)alamin + GMP + H(+) [RHEA:16049]
  alpha-ribazole 5'-phosphate + adenosylcob(III)inamide-GDP = adenosylcob(III)alamin 5'-phosphate + GMP + H(+) [RHEA:23560]
  Cofactors: Mg(2+)
  Location: Cell inner membrane; Multi-pass membrane protein
  Function: Joins adenosylcobinamide-GDP and alpha-ribazole to generate adenosylcobalamin (Ado-cobalamin). Also synthesizes adenosylcobalamin 5'-phosphate from adenosylcobinamide-GDP and alpha-ribazole 5'-phosphate.
  Evidence for the pathway: by sequence model

Pathway: adenosylcobalamin biosynthesis (cofactor biosynthesis) in Azorhizobium caulinodans (strain ATCC 43989 / DSM 5975 / JCM 20966 / LMG 6465 / NBRC 14845 / NCIMB 13405 / ORS 571).
